MNXR199173: reaction in the MetaNetX namespace

Reaction: N-acetyl-L-glutamate = L-glutamate
Not balanced or not checked.
Compounds:
- N-acetyl-L-glutamate (MNXM1370620; chebi:44337), C7H9NO5, charge -2, SMILES CC(=O)N[C@@H](CCC(=O)[O-])C(=O)[O-]
- L-glutamate (MNXM741173; chebi:29985), C5H8NO4, charge -1, SMILES [NH3+][C@@H](CCC(=O)[O-])C(=O)[O-]

The same reaction in each source database:
- KEGG R13098: N-Acetyl-L-glutamate <=> L-Glutamate
